TNRC6B: innate immunity interactions
Curated in InnateDB. Organism: Homo sapiens.

- BMI1 interacts with TNRC6B (physical association). coimmunoprecipitation, epithelial cell, prostate gland, PMID 24457600; affinity chromatography technology, PMID 24457600